Regulon: BirA regulon
Species: Pseudoalteromonas atlantica T6c
Database: RegPrecise 3
Biological process: Biotin biosynthesis
Effector: Biotin
Regulator family: BirA
Regulator locus tag: Patl_3998
Regulog: BirA - Alteromonadales
Regulator type: Transcription factor
Regulation mode: repressor
Size: 5 genes in 2 operons
Method: comparative genomics reconstruction; positions are relative to the first gene's start codon

Regulated operons:
Operon bioA
  Site: TTGTCAACT-(15)-ACTTTACAA at -44 (score 7.6)
  bioA (Patl_2558): Adenosylmethionine-8-amino-7-oxononanoate aminotransferase (EC 2.6.1.62)
Operon bioB-bioF-bioC-bioD
  Site: TTGTAAAGT-(15)-AGTTGACAA at -87 (score 7.6)
  bioB (Patl_2557): Biotin synthase (EC 2.8.1.6)
  bioF (Patl_2556): 8-amino-7-oxononanoate synthase (EC 2.3.1.47)
  bioC (Patl_2555): Biotin biosynthesis protein BioC
  bioD (Patl_2554): Dethiobiotin synthetase (EC 6.3.3.3)
